MRI1 (SGD:S000006322)
Organism: Saccharomyces cerevisiae S288C
Type: Gene Ontology causal activity model

Annotated activities:
- MRI1 has S-methyl-5-thioribose-1-phosphate isomerase activity [direct assay: PMID 15215245]
- MRI1 acts in L-methionine cycle [mutant phenotype: PMID 18625006]
Other statements:
- MRI1 (located in cytoplasm) [high throughput direct assay: PMID 14562095]
- MRI1 (located in nucleus) [high throughput direct assay: PMID 14562095]